ModelSEED biochemistry: compounds

(3S)-3-hydroxy-L-histidyl-[protein] (cpd42566): reaction: O2 + 2-Oxoglutarate + L-histidyl-[protein] <=> CO2 + Succinate + (3S)-3-hydroxy-L-histidyl-[protein] (rxn53668)
(3S)-3-hydroxy-L-asparaginyl-[protein] (cpd42567): reaction: O2 + 2-Oxoglutarate + L-asparaginyl-[protein] <=> CO2 + Succinate + (3S)-3-hydroxy-L-asparaginyl-[protein] (rxn53669)
(3S)-3-hydroxy-L-aspartyl-[protein] (cpd42568): reaction: O2 + 2-Oxoglutarate + L-aspartyl-[protein] <=> CO2 + Succinate + (3S)-3-hydroxy-L-aspartyl-[protein] (rxn53673)
L-aspartyl-[ankyrin-repeat domain protein] (cpd42569): reaction: O2 + 2-Oxoglutarate + L-aspartyl-[ankyrin-repeat domain protein] <=> CO2 + Succinate + (3S)-3-hydroxy-L-aspartyl-[ankyrin-repeat domain protein] (rxn53674)
(3S)-3-hydroxy-L-aspartyl-[ankyrin-repeat domain protein] (cpd42570): reaction: O2 + 2-Oxoglutarate + L-aspartyl-[ankyrin-repeat domain protein] <=> CO2 + Succinate + (3S)-3-hydroxy-L-aspartyl-[ankyrin-repeat domain protein] (rxn53674)
O-(5'-guanylyl)-L-tyrosyl-[protein] (cpd42573): reaction: GTP + L-tyrosyl-[protein] <=> PPi + O-(5'-guanylyl)-L-tyrosyl-[protein] (rxn53678)
pseudouridine(1191) in yeast 18S rRNA (cpd42574): reaction: S-Adenosyl-L-methionine + pseudouridine(1191) in yeast 18S rRNA <=> S-Adenosyl-homocysteine + H+ + N(1)-methylpseudouridine(1191) in yeast 18S rRNA (rxn53681)
a 3'-end 2'-deoxyribonucleotide-DNA (cpd42576): reaction: H2O + a 3'end (2'-deoxyribonucleotide 3'-phosphate)-DNA <=> Phosphate + a 3'-end 2'-deoxyribonucleotide-DNA (rxn48884)
an L-alpha-aminoacyl-[ACP] (cpd42578): reaction: ATP + ACP + L-Amino acid <=> PPi + AMP + an L-alpha-aminoacyl-[ACP] (rxn53344)
an N-acyl-L-alpha-aminoacyl-tRNA (cpd42579): reaction: H2O + an N-acyl-L-alpha-aminoacyl-tRNA <=> H+ + an N-acyl-L-amino acid + a tRNA (rxn53702)
adenosine in double-stranded RNA (cpd42580): reaction: H2O + H+ + adenosine in double-stranded RNA <=> NH3 + inosine in double-stranded RNA (rxn48600)
inosine in double-stranded RNA (cpd42581): reaction: H2O + H+ + adenosine in double-stranded RNA <=> NH3 + inosine in double-stranded RNA (rxn48600)
cytidine(6666) in apoB mRNA (cpd42583): reaction: H2O + H+ + cytidine(6666) in apoB mRNA <=> NH3 + uridine(6666) in apoB mRNA (rxn49429)
uridine(6666) in apoB mRNA (cpd42584): reaction: H2O + H+ + cytidine(6666) in apoB mRNA <=> NH3 + uridine(6666) in apoB mRNA (rxn49429)
a pseudouridine in rRNA (cpd42590): reaction: a uridine in rRNA <=> a pseudouridine in rRNA (rxn53725)
a pseudouridine in tRNA (cpd42591): reaction: a uridine in tRNA <=> a pseudouridine in tRNA (rxn53726)
a guanosine in 18S rRNA (cpd42594): reaction: S-Adenosyl-L-methionine + a guanosine in 18S rRNA <=> S-Adenosyl-homocysteine + an N(7)-methylguanosine in 18S rRNA (rxn53729)
an N(7)-methylguanosine in 18S rRNA (cpd42595): reaction: S-Adenosyl-L-methionine + a guanosine in 18S rRNA <=> S-Adenosyl-homocysteine + an N(7)-methylguanosine in 18S rRNA (rxn53729)
uridine in 25S rRNA (cpd42596): reaction: S-Adenosyl-L-methionine + uridine in 25S rRNA <=> S-Adenosyl-homocysteine + H+ + N(3)-methyluridine in 25S rRNA (rxn53730)
N(3)-methyluridine in 25S rRNA (cpd42597): reaction: S-Adenosyl-L-methionine + uridine in 25S rRNA <=> S-Adenosyl-homocysteine + H+ + N(3)-methyluridine in 25S rRNA (rxn53730)
[protein]-L-lysyl-N(6)-5-L-glutamyl-[protein] (cpd42612): reaction: L-glutaminyl-[protein] + L-lysyl-[protein] <=> NH3 + [protein]-L-lysyl-N(6)-5-L-glutamyl-[protein] (rxn53768)
N-{alpha-Glc-(1->3)-alpha-Man-(1->2)-alpha-Man-(1->2)-alpha-Man-(1->3)-[alpha-Man-(1->2)-alpha-Man-(1->3)-[alpha-Man-(1->2)-alpha-Man-(1->6)]-alpha-Man-(1->6)]-beta-Man-(1->4)-beta-GlcNAc-(1->4)-beta-GlcNAc}-L-asparaginyl-[protein] (cpd42613): reaction: H2O + N-{alpha-Glc-(1->3)-alpha-Man-(1->2)-alpha-Man-(1->2)-alpha-Man-(1->3)-[alpha-Man-(1->2)-alpha-Man-(1->3)-[alpha-Man-(1->2)-alpha-Man-(1->6)]-alpha-Man-(1->6)]-beta-Man-(1->4)-beta-GlcNAc-(1->4)-beta-GlcNAc}-L-asparaginyl-[protein] <=> alpha-D-glucosyl-(1->3)-D-mannopyranose + N(4)-{alpha-D-Man-(1->2)-alpha-D-Man-(1->3)-[alpha-D-Man-(1->2)-alpha-D-Man-(1->3)-[alpha-D-Man-(1->2)-alpha-D-Man-(1->6)]-alpha-D-Man-(1->6)]-beta-D-Man-(1->4)-beta-D-GlaNAc-(1->4)-beta-D-GlcNAc}-L-asparaginyl-[protein] (N-glucan mannose isomer 8A1,2,3B1,2) (rxn53769)
Fe(II)2-[transferrin] (cpd42615): reaction: NAD + H+ + Fe(II)2-[transferrin] <=> NADH + Fe(III)2-[transferrin] (rxn48864)
Fe(III)2-[transferrin] (cpd42616): reaction: NAD + H+ + Fe(II)2-[transferrin] <=> NADH + Fe(III)2-[transferrin] (rxn48864)
N(omega)-(2'-phospho-ADP-D-ribosyl)-L-arginyl-[protein] (cpd42617): reaction: NADP + L-Arginyl-protein <=> H+ + Nicotinamide + N(omega)-(2'-phospho-ADP-D-ribosyl)-L-arginyl-[protein] (rxn53782)
(7Z)-tetradecenoyl-[ACP] (cpd42620): reaction: H+ + Malonyl-acyl-carrierprotein- + (7Z)-tetradecenoyl-[ACP] <=> CO2 + ACP + 3-oxo-(9Z)-hexadecenoyl-[ACP] (rxn53789)
(2E,5Z)-dodecadienoyl-[ACP] (cpd42624): reaction: (3R)-hydroxy-(5Z)-dodecenoyl-[ACP] <=> H2O + (2E,5Z)-dodecadienoyl-[ACP] (rxn53794)
[peroxiredoxin]-S-hydroxy-S-oxy-L-cysteine (cpd42625): reaction: ATP + Protein dithiol + [peroxiredoxin]-S-hydroxy-S-oxy-L-cysteine <=> ADP + Phosphate + H+ + Protein disulfide + [peroxiredoxin]-S-hydroxy-L-cysteine (rxn49149)
3-O-(beta-D-GalNAc-(1->4)-beta-D-GlcA-(1->3)-beta-D-GalNAc-(1->4)-beta-D-GlcA-(1->3)-beta-D-Gal-(1->3)-beta-D-Gal-(1->4)-beta-D-Xyl)-L-seryl-[protein] (cpd42627): reaction: UDP-GalNAc + 3-O-(beta-D-GlcA-(1->3)-beta-D-GalNAc-(1->4)-beta-D-GlcA-(1->3)-beta-D-Gal-(1->3)-beta-D-Gal-(1->4)-beta-D-Xyl)-L-seryl-[protein] <=> UDP + H+ + 3-O-(beta-D-GalNAc-(1->4)-beta-D-GlcA-(1->3)-beta-D-GalNAc-(1->4)-beta-D-GlcA-(1->3)-beta-D-Gal-(1->3)-beta-D-Gal-(1->4)-beta-D-Xyl)-L-seryl-[protein] (rxn49371)
3-oxo-(11Z)-octadecenoyl-[ACP] (cpd42628): reaction: H+ + Malonyl-acyl-carrierprotein- + (9Z)-hexadecenoyl-[ACP] <=> CO2 + ACP + 3-oxo-(11Z)-octadecenoyl-[ACP] (rxn53813)
(3R)-hydroxypentanoyl-[ACP] (cpd42630): reaction: NADPH + H+ + 3-oxopentanoyl-[ACP] <=> NADP + (3R)-hydroxypentanoyl-[ACP] (rxn53824)
(3R)-hydroxyheptanoyl-[ACP] (cpd42631): reaction: NADPH + H+ + 3-oxoheptanoyl-[ACP] <=> NADP + (3R)-hydroxyheptanoyl-[ACP] (rxn53825)
(3R)-hydroxynonanoyl-[ACP] (cpd42632): reaction: NADPH + H+ + 3-oxononanoyl-[ACP] <=> NADP + (3R)-hydroxynonanoyl-[ACP] (rxn53826)
(3R)-hydroxy-4-methylpentanoyl-[ACP] (cpd42633): reaction: NADPH + H+ + 4-methyl-3-oxo-pentanoyl-ACP <=> NADP + (3R)-hydroxy-4-methylpentanoyl-[ACP] (rxn53827)
(3R)-hydroxy-4-methylhexanoyl-[ACP] (cpd42635): reaction: NADPH + H+ + 4-methyl-3-oxo-hexanoyl-ACP <=> NADP + (3R)-hydroxy-4-methylhexanoyl-[ACP] (rxn53829)
[TtuB sulfur-carrier protein]-C-terminal Gly-Gly-AMP (cpd42641): reaction: ATP + H+ + [TtuB sulfur-carrier protein]-C-terminal Gly-Gly <=> PPi + [TtuB sulfur-carrier protein]-C-terminal Gly-Gly-AMP (rxn53838)
N(1)-methylpseudouridine(54) in tRNA (cpd42642): reaction: S-Adenosyl-L-methionine + pseudouridine(54) in tRNA <=> S-Adenosyl-homocysteine + H+ + N(1)-methylpseudouridine(54) in tRNA (rxn53864)
L-lysyl-[citrate synthase] (cpd42649): reaction: S-Adenosyl-L-methionine + L-lysyl-[citrate synthase] <=> S-Adenosyl-homocysteine + H+ + N(6)-methyl-L-lysyl-[citrate synthase] (rxn53917)
N(6),N(6),N(6)-trimethyl-L-lysyl-[citrate synthase] (cpd42652): reaction: S-Adenosyl-L-methionine + N(6),N(6)-dimethyl-L-lysyl-[citrate synthase] <=> S-Adenosyl-homocysteine + H+ + N(6),N(6),N(6)-trimethyl-L-lysyl-[citrate synthase] (rxn53919)
C-terminal S-cyanate-L-cysteinyl-[HypE protein] (cpd42657): reaction: ATP + C-terminal S-carboxamide-L-cysteinyl-[HypE protein] <=> ADP + Phosphate + H+ + C-terminal S-cyanate-L-cysteinyl-[HypE protein] (rxn53936)
[ADP-thiazole synthase]-L-cysteine (cpd42658): reaction: NAD + Glycine + [ADP-thiazole synthase]-L-cysteine <=> 3 H2O + 2 H+ + Nicotinamide + 2-carboxylate-4-methyl-5-beta-(ethyl adenosine 5-diphosphate) thiazole + [ADP-thiazole synthase]-dehydroalanine (rxn53950)
[ADP-thiazole synthase]-dehydroalanine (cpd42659): reaction: NAD + Glycine + [ADP-thiazole synthase]-L-cysteine <=> 3 H2O + 2 H+ + Nicotinamide + 2-carboxylate-4-methyl-5-beta-(ethyl adenosine 5-diphosphate) thiazole + [ADP-thiazole synthase]-dehydroalanine (rxn53950)
N(4)-(alpha-D-Man-(1->2)-alpha-D-Man-(1->2)-alpha-D-Man-(1->3)-[alpha-D-Man-(1->3)-[alpha-D-Man-(1->6)]-alpha-D-Man-(1->6)]-beta-D-Man-(1->4)-beta-D-GlcNAc-(1->4)-beta-D-GlcNAc)-L-asparaginyl-[protein] (N-glucan mannose isomer 7A1,2,3B3) (cpd42671): reaction: H2O + N(4)-(alpha-D-Man-(1->2)-alpha-D-Man-(1->2)-alpha-D-Man-(1->3)-[alpha-D-Man-(1->3)-[alpha-D-Man-(1->2)-alpha-D-Man-(1->6)]-alpha-D-Man-(1->6)]-beta-D-Man-(1->4)-beta-D-GlcNAc-(1->4)-alpha-D-GlcNAc)-L-asparaginyl-[protein] (N-glucan mannose isomer 8A1,2,3B1,3) <=> beta-D-Mannose + N(4)-(alpha-D-Man-(1->2)-alpha-D-Man-(1->2)-alpha-D-Man-(1->3)-[alpha-D-Man-(1->3)-[alpha-D-Man-(1->6)]-alpha-D-Man-(1->6)]-beta-D-Man-(1->4)-beta-D-GlcNAc-(1->4)-beta-D-GlcNAc)-L-asparaginyl-[protein] (N-glucan mannose isomer 7A1,2,3B3) (rxn54016)
N(4)-{beta-D-GlcNAc-(1->2)-alpha-D-Man-(1->3)-[beta-D-GlcNAc-(1->4)]-[beta-D-GlcNAc-(1->2)-alpha-D-Man-(1->6)]-beta-D-Man-(1->4)-beta-D-GlcNAc-(1->4)-beta-D-GlcNAc}-L-asparaginyl-[protein] (cpd42677): reaction: UDP-N-acetylglucosamine + N(4)-{beta-D-GlcNAc-(1->2)-alpha-D-Man-(1->3)-[beta-D-GlcNAc-(1->2)-alpha-D-Man-(1->6)]-beta-D-Man-(1->4)-beta-D-GlcNAc-(1->4)-beta-D-GlcNAc}-L-asparaginyl-[protein] <=> UDP + H+ + N(4)-{beta-D-GlcNAc-(1->2)-alpha-D-Man-(1->3)-[beta-D-GlcNAc-(1->4)]-[beta-D-GlcNAc-(1->2)-alpha-D-Man-(1->6)]-beta-D-Man-(1->4)-beta-D-GlcNAc-(1->4)-beta-D-GlcNAc}-L-asparaginyl-[protein] (rxn48990)
[protein]-C-terminal Gly-Gly (cpd42681): reaction: ATP + H+ + [protein]-C-terminal Gly-Gly <=> PPi + [protein]-C-terminal Gly-Gly-AMP (rxn54026)
[small archaeal modifier protein]-C-terminal Gly-Gly (cpd42682): reaction: ATP + H+ + [small archaeal modifier protein]-C-terminal Gly-Gly <=> PPi + [small archaeal modifier protein]-C-terminal Gly-Gly-AMP (rxn54027)
[protein]-C-terminal Gly-Gly-AMP (cpd42683): reaction: ATP + H+ + [protein]-C-terminal Gly-Gly <=> PPi + [protein]-C-terminal Gly-Gly-AMP (rxn54026)
[small archaeal modifier protein]-C-terminal Gly-Gly-AMP (cpd42684): reaction: ATP + H+ + [small archaeal modifier protein]-C-terminal Gly-Gly <=> PPi + [small archaeal modifier protein]-C-terminal Gly-Gly-AMP (rxn54027)
N(4)-{beta-D-GlcNAc-(1->2)-[beta-D-GlcNAc-(1->4)]-alpha-D-Man-(1->3)-[beta-D-GlcNAc-(1->2)-[beta-D-GlcNAc-(1->4)]-[beta-D-GlcNAc-(1->6)]-alpha-D-Man-(1->6)]-beta-D-Man-(1->4)-beta-D-GlcNAc-(1->4)-beta-D-GlcNAc}-L-asparaginyl-[protein] (cpd42685): reaction: UDP-N-acetylglucosamine + N(4)-{beta-D-GlcNAc-(1->2)-[beta-D-GlcNAc-(1->4)]-alpha-D-Man-(1->3)-[beta-D-GlcNAc-(1->2)-[beta-D-GlcNAc-(1->6)]-alpha-D-Man-(1->6)]-beta-D-Man-(1->4)-beta-D-GlcNAcl-(1->4)-beta-D-GlcNAc}-L-asparaginyl-[protein] <=> UDP + H+ + N(4)-{beta-D-GlcNAc-(1->2)-[beta-D-GlcNAc-(1->4)]-alpha-D-Man-(1->3)-[beta-D-GlcNAc-(1->2)-[beta-D-GlcNAc-(1->4)]-[beta-D-GlcNAc-(1->6)]-alpha-D-Man-(1->6)]-beta-D-Man-(1->4)-beta-D-GlcNAc-(1->4)-beta-D-GlcNAc}-L-asparaginyl-[protein] (rxn49318)
3-O-[N-acetyl-beta-D-glucosaminyl-(1->3)-[N-acetyl-beta-D-glucosaminyl-(1->6)]-N-acetyl-alpha-D-galactosaminyl]-L-seryl-[protein] (cpd42688): reaction: UDP-N-acetylglucosamine + 3-O-[N-acetyl-beta-D-glucosaminyl-(1->3)-N-acetyl-alpha-D-galactosaminyl]-L-seryl-[protein] <=> UDP + H+ + 3-O-[N-acetyl-beta-D-glucosaminyl-(1->3)-[N-acetyl-beta-D-glucosaminyl-(1->6)]-N-acetyl-alpha-D-galactosaminyl]-L-seryl-[protein] (rxn54043)
3-O-[N-acetyl-beta-D-glucosaminyl-(1->3)-[N-acetyl-beta-D-glucosaminyl-(1->6)]-N-acetyl-alpha-D-galactosaminyl]-L-threonyl-[protein] (cpd42689): reaction: UDP-N-acetylglucosamine + 3-O-[N-acetyl-beta-D-glucosaminyl-(1->3)-N-acetyl-alpha-D-galactosaminyl]-L-threonyl-[protein] <=> UDP + H+ + 3-O-[N-acetyl-beta-D-glucosaminyl-(1->3)-[N-acetyl-beta-D-glucosaminyl-(1->6)]-N-acetyl-alpha-D-galactosaminyl]-L-threonyl-[protein] (rxn54044)